Relations of Homo sapiens PRMT6 in HumanCyc, through Pathway Commons
Pathway Commons derived these pairs by rule from the database's reactions. Any PMIDs belong to those reactions, and may not test the pair.

PRMT6 catalyses a step that follows the step catalysed by ADPRH [PMID 11724789]; KDM3A [PMID 11724789, 16603237, 27337104]; KDM5C [PMID 11724789, 27337104]; KDM6B [PMID 11724789, 27337104]; MAT1A [PMID 9175157, 11724789]; MAT2A [PMID 9175157, 11724789]; MAT2B [PMID 9175157, 11724789]; PARK7 [PMID 11724789, 25416785].
PRMT6 catalyses a step that precedes the step catalysed by AHCY [PMID 11724789, 18769049]; AHCYL1 [PMID 11724789]; AHCYL2 [PMID 11724789]; KDM3A [PMID 11724789, 16603237, 27337104]; KDM5C [PMID 11724789, 27337104]; KDM6B [PMID 11724789, 27337104].
PRMT6 controls consumption of S-adenosyl-L-methionine zwitterion [PMID 10848611, 11341840, 11387442, 11448779, 11724789, 15866169 and 5 more].
PRMT6 controls production of S-adenosyl-L-homocysteine zwitterion [PMID 10848611, 11341840, 11387442, 11448779, 11724789, 15866169 and 5 more].